quinoline 2-oxidoreductase
Rhea reaction RHEA:25916

Enzyme classification: EC 1.3.99.17, quinoline 2-oxidoreductase
Equation: quinolin-6-ol + A + H2O = 6-hydroxyquinolin-2(1H)-one + AH2
Left side:
- quinolin-6-ol: CHEBI:48994; formula C9H7NO, charge 0; SMILES Oc1ccc2ncccc2c1
- A [hydrogen acceptor]: CHEBI:13193; formula R, charge 0; SMILES *
- H2O [water]: CHEBI:15377; formula H2O, charge 0; SMILES O
Right side:
- 6-hydroxyquinolin-2(1H)-one: CHEBI:48996; formula C9H7NO2, charge 0; SMILES O=c1ccc2cc(O)ccc2[nH]1
- AH2 [hydrogen donor]: CHEBI:17499; formula H2R, charge 0; SMILES [H]*[H]
Reaction SMILES (left to right): OC1=CC2=C(C=C1)/N=C\C=C/2.*.[H]O[H]>>O=C1/C=C\C2=C(C=CC(O)=C2)N1.[H]*[H]
Status: approved, chemically balanced.

Literature: PMID:2090161
